3-oxosphinganine + docosanoyl-CoA = N-docosanoyl-3-ketodihydrosphingosine + CoA + H(+)
Rhea reaction RHEA:70395

Left side:
- 3-oxosphinganine [3-dehydrosphinganinium(1+)]: CHEBI:58299; formula C18H38NO2, charge 1; SMILES CCCCCCCCCCCCCCCC(=O)[C@@H]([NH3+])CO
- docosanoyl-CoA [docosanoyl-CoA(4−)]: CHEBI:65059; formula C43H74N7O17P3S, charge -4; SMILES CCCCCCCCCCCCCCCCCCCCCC(=O)SCCNC(=O)CCNC(=O)[C@H](O)C(C)(C)COP(=O)([O-])OP(=O)([O-])OC[C@H]1O[C@@H](n2cnc3c(N)ncnc32)[C@H](O)[C@@H]1OP(=O)([O-])[O-]
Right side:
- N-docosanoyl-3-ketodihydrosphingosine: CHEBI:189542; formula C40H79NO3, charge 0; SMILES CCCCCCCCCCCCCCCCCCCCCC(=O)N[C@@H](CO)C(=O)CCCCCCCCCCCCCCC
- CoA [coenzyme A(4−)]: CHEBI:57287; formula C21H32N7O16P3S, charge -4; SMILES CC(C)(COP(=O)([O-])OP(=O)([O-])OC[C@H]1O[C@@H](n2cnc3c(N)ncnc32)[C@H](O)[C@@H]1OP(=O)([O-])[O-])[C@@H](O)C(=O)NCCC(=O)NCCS
- H(+) [hydron]: CHEBI:15378; formula H, charge 1; SMILES [H+]
Reaction SMILES (left to right): CCCCCCCCCCCCCCCC(=O)[C@@H]([NH3+])CO.CCCCCCCCCCCCCCCCCCCCCC(=O)SCCNC(=O)CCNC(=O)[C@H](O)C(C)(C)COP(=O)([O-])OP(=O)([O-])OC[C@H]1O[C@@H](N2C=NC3=C2N=CN=C3N)[C@H](O)[C@@H]1OP(=O)([O-])[O-]>>CCCCCCCCCCCCCCCCCCCCCC(=O)N[C@@H](CO)C(=O)CCCCCCCCCCCCCCC.CC(C)(COP(=O)([O-])OP(=O)([O-])OC[C@H]1O[C@@H](N2C=NC3=C2N=CN=C3N)[C@H](O)[C@@H]1OP(=O)([O-])[O-])[C@@H](O)C(=O)NCCC(=O)NCCS.[H+]
Status: approved, chemically balanced.
Specific form of: 3-oxosphinganine + a fatty acyl-CoA = N-acyl-3-oxosphinganine + CoA + H(+) (RHEA:70359)

Enzymes curated in Swiss-Prot (1 proteins, 1 organisms):
- Caulobacter vibrioides (strain NA1000 / CB15N) (Caulobacter crescentus): bcerS, Bacterial ceramide synthase (A0A0H3C8X0; physiological direction left-to-right; experimental; PMID:34969973)

Literature: PMID:34969973
